A lipid-related gene of Saccharomyces cerevisiae S288c (LIPID MAPS Proteome Database).

EC Number: 3.1.1.13
Catalytic Activity: A steryl ester + H(2)O = a sterol + a fatty acid.
Function: Mediates the hydrolysis of steryl esters. Required for mobilization of steryl ester, thereby playing a central role in lipid metabolism. May have weak lipase activity toward triglycerides upon some conditions, however, the relevance of such activity is unclear in vivo. {ECO:0000269 PubMed:10515935, ECO:0000269 PubMed:14640980, ECO:0000269 PubMed:15713625, ECO:0000269 PubMed:15922657}.
Ptm: Not N-glycosylated.
Similarity: Belongs to the AB hydrolase superfamily
Similarity: Belongs to the AB hydrolase superfamily. {ECO:0000305}.
Subcellular Location: Membrane; Single-pass type III membrane protein. Lipid droplet.
BioCyc pathways: sterol:steryl ester interconversion; sterol:steryl ester interconversion (yeast); triacylglycerol degradation
GO function: lipase activity (ISS); sterol esterase activity (IDA)
GO process: cellular lipid metabolic process (IMP); lipid catabolic process (IEA); sterol metabolic process (IMP)
GO component: integral component of membrane (IDA); lipid particle (IDA)
Domains: Alpha/Beta hydrolase fold; Alpha/beta hydrolase fold-1; Partial AB-hydrolase lipase domain

Together, these records describe TGL1, Tgl1p (Saccharomyces cerevisiae S288c).